CellML model, repository Chicken-Bones/qutemu: courtemanche_1998

Publication: PMID 9688927

Changed the name and cmeta:id of the model to reflect the proper spelling of Courtemanche.
This model has been validated by Penny Noble of Oxford University (v02 created from v01,) and is known to run in COR and PCEnv. A PCEnv session is also associated with this file.
This is the CellML description of Courtemanche et al's mathematical model of the ionic mechanisms underlying human atrial action potential properties.
fixed e-notation errors, updated curation status, removed reference link in documentation
Corrected equations: alpha_j_calculation and beta_j_calculation in fast_sodium_current_j_gate, oa_infinity_calculation in transient_outward_K_current_oa_gate, alpha_ui_calculation in ultrarapid_delayed_rectifier_K_current_ui_gate, i_Ca_L_calculation in L_type_Ca_channel, and i_rel_calculation in Ca_release_current_from_JSR.

Component membrane
  values: V = -74 millivolt, R = 8.3143 joule per mole kelvin, T = 310 kelvin, F = 96.4867 coulomb per millimole, Cm = 100 picoF, stim_start = 50 millisecond, stim_end = 50000 millisecond, stim_period = 1000 millisecond, stim_duration = 2 millisecond, stim_amplitude = -2000 picoA
  i_st = {stim_amplitude if time >= stim_start and time <= stim_end and time - stim_start - floor((time - stim_start) / stim_period) * stim_period <= stim_duration; otherwise 0}
  d(V)/dtime = (-(i_Na + i_K1 + i_to + i_Kur + i_Kr + i_Ks + i_B_Na + i_B_Ca + i_NaK + i_CaP + i_NaCa + i_Ca_L + i_st)) / Cm
Component fast_sodium_current
  values: g_Na = 6.61092 nanoS per picoF
  i_Na = Cm * g_Na * m^3 * h * j * (V - E_Na)
  E_Na = R * T / F * ln(Na_o / Na_i)
Component fast_sodium_current_m_gate
  values: m = 0.002908
  alpha_m = {3.2 if V = -47.13; otherwise 0.32 * (V + 47.13) / (1 - exp((-0.1) * (V + 47.13)))}
  beta_m = 0.08 * exp((-V) / 11)
  m_inf = alpha_m / (alpha_m + beta_m)
  tau_m = 1 / (alpha_m + beta_m)
  d(m)/dtime = (m_inf - m) / tau_m
Component fast_sodium_current_h_gate
  values: h = 0.9649
  alpha_h = {0.135 * exp((V + 80) / (-6.8)) if V < -40; otherwise 0}
  beta_h = {3.56 * exp(0.079 * V) + 310000 * exp(0.35 * V) if V < -40; otherwise 1 / (0.13 * (1 + exp((V + 10.66) / (-11.1))))}
  h_inf = alpha_h / (alpha_h + beta_h)
  tau_h = 1 / (alpha_h + beta_h)
  d(h)/dtime = (h_inf - h) / tau_h
Component fast_sodium_current_j_gate
  values: j = 0.9775
  alpha_j = {((-127140) * exp(0.2444 * V) - 3.474e-05 * exp((-0.04391) * V)) * (V + 37.78) / (1 + exp(0.311 * (V + 79.23))) if V < -40; otherwise 0}
  beta_j = {0.1212 * exp((-0.01052) * V) / (1 + exp((-0.1378) * (V + 40.14))) if V < -40; otherwise 0.3 * exp((-2.535e-07) * V) / (1 + exp((-0.1) * (V + 32)))}
  j_inf = alpha_j / (alpha_j + beta_j)
  tau_j = 1 / (alpha_j + beta_j)
  d(j)/dtime = (j_inf - j) / tau_j
Component time_independent_potassium_current
  values: g_K1 = 0.0334657 nanoS per picoF
  E_K = R * T / F * ln(K_o / K_i)
  i_K1 = Cm * g_K1 * (V - E_K) / (1 + exp(0.07 * (V + 80)))
Component transient_outward_K_current
  values: K_Q10 = 3, g_to = 0.142305 nanoS per picoF
  i_to = Cm * g_to * oa^3 * oi * (V - E_K)
Component transient_outward_K_current_oa_gate
  values: oa = 0.03043
  alpha_oa = 0.65 * (exp((V - (-10)) / (-8.5)) + exp((V - (-10) - 40) / (-59)))^(-1)
  beta_oa = 0.65 * (2.5 + exp((V - (-10) + 72) / 17))^(-1)
  tau_oa = (alpha_oa + beta_oa)^(-1) / K_Q10
  oa_infinity = (1 + exp((V - (-10) + 10.47) / (-17.54)))^(-1)
  d(oa)/dtime = (oa_infinity - oa) / tau_oa
Component transient_outward_K_current_oi_gate
  values: oi = 0.9992
  alpha_oi = (18.53 + 1 * exp((V - (-10) + 103.7) / 10.95))^(-1)
  beta_oi = (35.56 + 1 * exp((V - (-10) - 8.74) / (-7.44)))^(-1)
  tau_oi = (alpha_oi + beta_oi)^(-1) / K_Q10
  oi_infinity = (1 + exp((V - (-10) + 33.1) / 5.3))^(-1)
  d(oi)/dtime = (oi_infinity - oi) / tau_oi
Component ultrarapid_delayed_rectifier_K_current
  g_Kur = 1.1023 * 0.005 + 0.05 / (1 + exp((V - 15) / (-13)))
  i_Kur = Cm * g_Kur * ua^3 * ui * (V - E_K)
Component ultrarapid_delayed_rectifier_K_current_ua_gate
  values: ua = 0.004966
  alpha_ua = 0.65 * (exp((V - (-10)) / (-8.5)) + exp((V - (-10) - 40) / (-59)))^(-1)
  beta_ua = 0.65 * (2.5 + exp((V - (-10) + 72) / 17))^(-1)
  tau_ua = (alpha_ua + beta_ua)^(-1) / K_Q10
  ua_infinity = (1 + exp((V - (-10) + 20.3) / (-9.6)))^(-1)
  d(ua)/dtime = (ua_infinity - ua) / tau_ua
Component ultrarapid_delayed_rectifier_K_current_ui_gate
  values: ui = 0.9986
  alpha_ui = (21 + 1 * exp((V - (-10) - 195) / (-28)))^(-1)
  beta_ui = 1 / exp((V - (-10) - 168) / (-16))
  tau_ui = (alpha_ui + beta_ui)^(-1) / K_Q10
  ui_infinity = (1 + exp((V - (-10) - 109.45) / 27.48))^(-1)
  d(ui)/dtime = (ui_infinity - ui) / tau_ui
Component rapid_delayed_rectifier_K_current
  values: g_Kr = 0.0426102 nanoS per picoF
  i_Kr = Cm * g_Kr * xr * (V - E_K) / (1 + exp((V + 15) / 22.4))
Component rapid_delayed_rectifier_K_current_xr_gate
  values: xr = 3.296e-05
  alpha_xr = {0.0015 if abs(V + 14.1) < 1e-10; otherwise 0.0003 * (V + 14.1) / (1 - exp((V + 14.1) / (-5)))}
  beta_xr = {0.000378361 if abs(V - 3.3328) < 1e-10; otherwise 7.3898e-05 * (V - 3.3328) / (exp((V - 3.3328) / 5.1237) - 1)}
  tau_xr = (alpha_xr + beta_xr)^(-1)
  xr_infinity = (1 + exp((V + 14.1) / (-6.5)))^(-1)
  d(xr)/dtime = (xr_infinity - xr) / tau_xr
Component slow_delayed_rectifier_K_current
  values: g_Ks = 0.15983 nanoS per picoF
  i_Ks = Cm * g_Ks * xs^2 * (V - E_K)
Component slow_delayed_rectifier_K_current_xs_gate
  values: xs = 0.01869
  alpha_xs = {0.00068 if abs(V - 19.9) < 1e-10; otherwise 4e-05 * (V - 19.9) / (1 - exp((V - 19.9) / (-17)))}
  beta_xs = {0.000315 if abs(V - 19.9) < 1e-10; otherwise 3.5e-05 * (V - 19.9) / (exp((V - 19.9) / 9) - 1)}
  tau_xs = 0.5 * (alpha_xs + beta_xs)^(-1)
  xs_infinity = (1 + exp((V - 19.9) / (-12.7)))^(-0.5)
  d(xs)/dtime = (xs_infinity - xs) / tau_xs
Component L_type_Ca_channel
  values: g_Ca_L = 0.139504 nanoS per picoF
  i_Ca_L = Cm * g_Ca_L * d * f * f_Ca * (V - 65)
Component L_type_Ca_channel_d_gate
  values: d = 0.0001367
  d_infinity = (1 + exp((V + 10) / (-8)))^(-1)
  tau_d = {4.579 / (1 + exp((V + 10) / (-6.24))) if abs(V + 10) < 1e-10; otherwise (1 - exp((V + 10) / (-6.24))) / (0.035 * (V + 10) * (1 + exp((V + 10) / (-6.24))))}
  d(d)/dtime = (d_infinity - d) / tau_d
Component L_type_Ca_channel_f_gate
  values: f = 0.9996
  f_infinity = exp((-(V + 28)) / 6.9) / (1 + exp((-(V + 28)) / 6.9))
  tau_f = 9 * (0.0197 * exp((-0.0337^2) * (V + 10)^2) + 0.02)^(-1)
  d(f)/dtime = (f_infinity - f) / tau_f
Component L_type_Ca_channel_f_Ca_gate
  values: f_Ca = 0.7755
  f_Ca_infinity = (1 + Ca_i / 0.00035)^(-1)
  tau_f_Ca = 2
  d(f_Ca)/dtime = (f_Ca_infinity - f_Ca) / tau_f_Ca
Component sodium_potassium_pump
  values: Km_Na_i = 10 millimolar, Km_K_o = 1.5 millimolar, i_NaK_max = 0.581557 picoA per picoF
  sigma = 1 / 7 * (exp(Na_o / 67.3) - 1)
  f_NaK = (1 + 0.1245 * exp((-0.1) * F * V / (R * T)) + 0.0365 * sigma * exp((-F) * V / (R * T)))^(-1)
  i_NaK = Cm * i_NaK_max * f_NaK * 1 / (1 + (Km_Na_i / Na_i)^1.5) * K_o / (K_o + Km_K_o)
Component background_currents
  values: g_B_Na = 0.000674438 nanoS per picoF, g_B_Ca = 0.001131 nanoS per picoF, g_B_K = 0 nanoS per picoF
  E_Ca = R * T / (2 * F) * ln(Ca_o / Ca_i)
  i_B_Na = Cm * g_B_Na * (V - E_Na)
  i_B_Ca = Cm * g_B_Ca * (V - E_Ca)
  i_B_K = Cm * g_B_K * (V - E_K)
Component Na_Ca_exchanger_current
  values: I_NaCa_max = 1124.12 picoA per picoF, K_mNa = 87.5 millimolar, K_mCa = 1.38 millimolar, K_sat = 0.1, gamma = 0.35
  i_NaCa = Cm * I_NaCa_max * (exp(gamma * F * V / (R * T)) * Na_i^3 * Ca_o - exp((gamma - 1) * F * V / (R * T)) * Na_o^3 * Ca_i) / ((K_mNa^3 + Na_o^3) * (K_mCa + Ca_o) * (1 + K_sat * exp((gamma - 1) * V * F / (R * T))))
Component sarcolemmal_calcium_pump_current
  values: i_CaP_max = 0.275 picoA per picoF
  i_CaP = Cm * i_CaP_max * Ca_i / (0.0005 + Ca_i)
Component Ca_release_current_from_JSR
  values: K_rel = 28.819 per millisecond
  Fn = 1000 * (1e-15 * V_rel * i_rel - 1e-15 / (2 * F) * (0.5 * i_Ca_L - 0.2 * i_NaCa))
  i_rel = K_rel * u^2 * v * w * (Ca_rel - Ca_i)
Component Ca_release_current_from_JSR_u_gate
  values: u = 2.35e-112
  tau_u = 8
  u_infinity = (1 + exp((-(Fn - 3.4175e-13)) / 1.367e-15))^(-1)
  d(u)/dtime = (u_infinity - u) / tau_u
Component Ca_release_current_from_JSR_v_gate
  values: v = 1
  tau_v = 1.91 + 2.09 * (1 + exp((-(Fn - 3.4175e-13)) / 1.367e-15))^(-1)
  v_infinity = 1 - (1 + exp((-(Fn - 6.835e-14)) / 1.367e-15))^(-1)
  d(v)/dtime = (v_infinity - v) / tau_v
Component Ca_release_current_from_JSR_w_gate
  values: w = 0.9992
  tau_w = {6 * 0.2 / 1.3 if abs(V - 7.9) < 1e-10; otherwise 6 * (1 - exp((-(V - 7.9)) / 5)) / ((1 + 0.3 * exp((-(V - 7.9)) / 5)) * 1 * (V - 7.9))}
  w_infinity = 1 - (1 + exp((-(V - 40)) / 17))^(-1)
  d(w)/dtime = (w_infinity - w) / tau_w
Component transfer_current_from_NSR_to_JSR
  values: tau_tr = 180 millisecond
  i_tr = (Ca_up - Ca_rel) / tau_tr
Component Ca_uptake_current_by_the_NSR
  values: I_up_max = 0.005 millimolar per millisecond, K_up = 0.00092 millimolar
  i_up = 1.44504 * I_up_max / (1 + K_up / Ca_i)
Component Ca_leak_current_by_the_NSR
  values: Ca_up_max = 15 millimolar
  i_up_leak = I_up_max * Ca_up / Ca_up_max
Component Ca_buffers
  values: CMDN_max = 0.05 millimolar, TRPN_max = 0.07 millimolar, CSQN_max = 10 millimolar, Km_CMDN = 0.00238 millimolar, Km_TRPN = 0.0005 millimolar, Km_CSQN = 0.8 millimolar
  Ca_CMDN = CMDN_max * Ca_i / (Ca_i + Km_CMDN)
  Ca_TRPN = TRPN_max * Ca_i / (Ca_i + Km_TRPN)
  Ca_CSQN = CSQN_max * Ca_rel / (Ca_rel + Km_CSQN)
Component intracellular_ion_concentrations
  values: Na_i = 11.17 millimolar, Ca_i = 0.0001013 millimolar, K_i = 139 millimolar, Ca_rel = 1.488 millimolar, Ca_up = 1.488 millimolar, V_cell = 20100 micrometre 3
  V_i = V_cell * 0.68
  V_rel = 0.0048 * V_cell
  V_up = 0.0552 * V_cell
  d(Na_i)/dtime = ((-3) * i_NaK - (3 * i_NaCa + i_B_Na + i_Na)) / (V_i * F)
  d(K_i)/dtime = (2 * i_NaK - (i_K1 + i_to + i_Kur + i_Kr + i_Ks + i_B_K)) / (V_i * F)
  d(Ca_i)/dtime = B1 / B2
  B1 = (2 * i_NaCa - (i_CaP + i_Ca_L + i_B_Ca)) / (2 * V_i * F) + (V_up * (i_up_leak - i_up) + i_rel * V_rel) / V_i
  B2 = 1 + TRPN_max * Km_TRPN / (Ca_i + Km_TRPN)^2 + CMDN_max * Km_CMDN / (Ca_i + Km_CMDN)^2
  d(Ca_up)/dtime = i_up - (i_up_leak + i_tr * V_rel / V_up)
  d(Ca_rel)/dtime = (i_tr - i_rel) * (1 + CSQN_max * Km_CSQN / (Ca_rel + Km_CSQN)^2)^(-1)
Component standard_ionic_concentrations
  values: Na_o = 140 millimolar, Ca_o = 1.8 millimolar, K_o = 5.4 millimolar